Relations of Homo sapiens RBBP8NL in Comparative Toxicogenomics Database, through Pathway Commons
Pathway Commons computed the links between genes from records about chemicals. Many just mean that two genes share a chemical or a treatment in the cited papers.

RBBP8NL has its expression controlled by TGFB1 [PMID 30165855].
RBBP8NL is affected by 17beta-estradiol [PMID 30165855, 31614463, 36828454]; N(alpha)-methyl-L-tryptophan [PMID 31054353]; Resveratrol [PMID 23557933]; benzo[a]pyrene [PMID 27901495]; bisphenol A [PMID 36828454]; bisphenol F [PMID 33476716]; coumarin [PMID 35688186]; dicrotophos [PMID 28302478]; ethylparaben [PMID 37690743]; sodium arsenite [PMID 24570342]; valproic acid [PMID 29154799]; zearalenone [PMID 36828454].